Possible Homo sapiens genes, matched automatically to the figure's text: LPA, RHO, MST1, CTNNB1, LATS1, LATS2, YES1, TBX5, SOX2, AREG, BIRC5, ASCL2, BCL2L1

Caption: YAP/TAZ are effectors of mechanical stress, GPCR signaling, and the Wnt signaling pathway. Mechanisms of YAP and TAZ regulation by mechanical stress, GPCR signaling, and the Wnt pathway as well as YAP/TAZ as modulators of the Wnt pathway are shown. Arrowed or blunted ends indicate activation or inhibition, respectively. Dashed lines indicate unknown mechanisms.
Paper: Integration of mechanical and chemical signals by YAP and TAZ transcription coactivators. Xiaocan Guo, et al. Cell Biosci. 2013;3:33-33. PMC3849657, Figure 1
Pathway figure: YAP/TAZ are effectors of mechanical stress, GPCR signaling, and the Wnt signaling pathway. Mechanisms of YAP and TAZ regulation by mechanical stress, GPCR signaling, and the Wnt pathway as well as YAP/TAZ as modulators of the Wnt pathway are shown
